Kinetic measurements of one enzymatic reaction
Bacteroides thetaiotaomicron: 1,4-?-mannosyl-N-acetylglucosamine phosphorylase (EC 2.4.1.320), BT_1033 (Q8A8Y4). Source: Discovery of beta-1,4-D-mannosyl-N-acetyl-D-glucosamine phosphorylase involved in the metabolism of N-glycans (PMID 23943617).
  - forward direction
  values for wildtype, pH 5.5, 30.0 °C: kcat/Km(Glucose) 67 M^-1 s^-1

Reaction: Glucose + alpha-D-Mannose 1-phosphate <-> Phosphate + D-Glucosyl-D-mannose (SABIO-RK)
MetaNetX Reaction: MNXR172129